Protein-heptasaccharide-L-asn (cpd27967) in ModelSEED biochemistry

formula C60H98N9O36R2, charge 1; SMILES *[NH2+]C(CC(=O)N[C@H]1O[C@H](C)[C@@H](NC(C)=O)[C@H](O[C@H]2O[C@H](CO)[C@H](O[C@H]3O[C@H](CO)[C@H](O[C@@H]4O[C@H](CO)[C@H](O[C@H]5O[C@H](CO)[C@H](O[C@@H]6O[C@H](CO)[C@H](O)[C@H](O)[C@H]6NC(C)=O)[C@H](O)[C@H]5NC(C)=O)[C@H](O[C@@H]5O[C@H](CO)[C@@H](O)[C@H](O)[C@H]5O)[C@H]4NC(C)=O)[C@H](O)[C@H]3NC(C)=O)[C@H](O)[C@H]2NC(C)=O)[C@H]1NC(C)=O)C(*)=O

Synonyms: GalNAc-alpha1,4-GalNAc-alpha1,4-[Glc-beta1,3-]GalNAc-alpha1,4-GalNAc-alpha1,4-GalNAc-alpha1,3-Bac-beta1,N-Asn; a [protein]-N4-heptasaccharide-L-asparagine

MetaCyc Protein-heptasaccharide-L-asn

Formed in:
- (N-acetylgalactosaminyl)2-(glucosaminyl)N-acetylgalactosaminyl-(N-acetylgalactosaminyl)2- N,N'-diacetylbacillosaminyl-diphospho-di-trans,octa-cis-undecaprenol + Protein-L-Asparagine <=> H+ + Bactoprenyl diphosphate + Protein-heptasaccharide-L-asn (rxn23537, EC 2.4.1.-)
- (N-acetylgalactosaminyl)2-(glucosaminyl)N-acetylgalactosaminyl-(N-acetylgalactosaminyl)2- N,N'-diacetylbacillosaminyl-diphospho-di-trans,octa-cis-undecaprenol + Protein-L-Asparagine <=> H+ + tritrans,heptacis-Undecaprenyl diphosphate + Protein-heptasaccharide-L-asn (rxn42557, EC 2.4.99.19)